Pathway figure: Epigenetic control is involved in all the hallmarks of tumour initiation and survival
Paper: The future of epigenetic therapy in solid tumours—lessons from the past. Nilofer Azad, et al. Nat Rev Clin Oncol. ;10(5):256-266. PMC3730253, F2

Caption: Epigenetic control is involved in all the hallmarks of tumour initiation and survival. Tumorigenesis, propagation and survival are maintained through a complex interplay of multiple cellular biological processes, all of which are regulated to an extent by epigenetic control of gene expression. Targeting one signalling pathway or biological function can result in compensatory modulation of other, off-target drivers of cell survival. Epigenetic therapy offers the ability to concurrently target, and reverse, multiple aberrant signalling pathways as well as the expected compensatory changes in other pathways.
